FAD + NADH + O2 + 2 H(+) = FADH2-C4alpha-hydroperoxide + NAD(+)
Rhea reaction RHEA:58604

Left side:
- FAD [FAD(3−)]: CHEBI:57692; formula C27H30N9O15P2, charge -3; SMILES Cc1cc2nc3c(=O)[n-]c(=O)nc-3n(C[C@H](O)[C@H](O)[C@H](O)COP(=O)([O-])OP(=O)([O-])OC[C@H]3O[C@@H](n4cnc5c(N)ncnc54)[C@H](O)[C@@H]3O)c2cc1C
- NADH [NADH(2−)]: CHEBI:57945; formula C21H27N7O14P2, charge -2; SMILES NC(=O)C1=CN([C@@H]2O[C@H](COP(=O)([O-])OP(=O)([O-])OC[C@H]3O[C@@H](n4cnc5c(N)ncnc54)[C@H](O)[C@@H]3O)[C@@H](O)[C@H]2O)C=CC1
- O2 [dioxygen]: CHEBI:15379; formula O2, charge 0; SMILES O=O
- 2 x H(+) [hydron]: CHEBI:15378; formula H, charge 1; SMILES [H+]
Right side:
- FADH2-C4alpha-hydroperoxide [FADH2-C4α-hydroperoxide(2−)]: CHEBI:142775; formula C27H33N9O17P2, charge -2; SMILES Cc1cc2c(cc1C)N(C[C@H](O)[C@H](O)[C@H](O)COP(=O)([O-])OP(=O)([O-])OC[C@H]1O[C@@H](n3cnc4c(N)ncnc43)[C@H](O)[C@@H]1O)C1=NC(=O)NC(=O)C1(OO)N2
- NAD(+) [NAD(1−)]: CHEBI:57540; formula C21H26N7O14P2, charge -1; SMILES NC(=O)c1ccc[n+]([C@@H]2O[C@H](COP(=O)([O-])OP(=O)([O-])OC[C@H]3O[C@@H](n4cnc5c(N)ncnc54)[C@H](O)[C@@H]3O)[C@@H](O)[C@H]2O)c1
Reaction SMILES (left to right): CC1=CC2=C(C=C1C)N(C[C@H](O)[C@H](O)[C@H](O)COP(=O)([O-])OP(=O)([O-])OC[C@H]1O[C@@H](N3C=NC4=C3N=CN=C4N)[C@H](O)[C@@H]1O)C1=NC(=O)[N-]C(=O)C1=N2.NC(=O)C1=CN([C@@H]2O[C@H](COP(=O)([O-])OP(=O)([O-])OC[C@H]3O[C@@H](N4C=NC5=C4N=CN=C5N)[C@H](O)[C@@H]3O)[C@@H](O)[C@H]2O)C=CC1.O=O.[H+].[H+]>>CC1=CC2=C(C=C1C)N(C[C@H](O)[C@H](O)[C@H](O)COP(=O)([O-])OP(=O)([O-])OC[C@H]1O[C@@H](N3C=NC4=C3N=CN=C4N)[C@H](O)[C@@H]1O)C1=NC(=O)NC(=O)C1(OO)N2.NC(=O)C1=CC=C[N+]([C@@H]2O[C@H](COP(=O)([O-])OP(=O)([O-])OC[C@H]3O[C@@H](N4C=NC5=C4N=CN=C5N)[C@H](O)[C@@H]3O)[C@@H](O)[C@H]2O)=C1
Status: approved, chemically balanced.
Comment: RHEA:58604 part of RHEA:58688 RHEA:58604 part of RHEA:58712

Literature: PMID:29398560
